EC 5.5.1.19: lycopene beta-cyclase (BRENDA) (part 1 of 2)
Reaction: carotenoid psi-end group = carotenoid beta-end group
Class: Isomerases > Intramolecular lyases > Intramolecular lyases (only sub-subclass identified to date)
Synonyms: beta-LCY, capsanthin-capsorubin synthase, CCS, CrtL, CrtL-b, CrtL-e, CrtY, CruA, CruP, DcLCYB1, LCY, LCY-B, LCYb, LYCB, lycopene beta cyclase, lycopene beta-cyclase 1, lycopene cyclase, SSO2904
BRENDA pathways: carotenoid biosynthesis
KEGG pathways: Biosynthesis of secondary metabolites; Carotenoid biosynthesis
MetaCyc pathways: alpha-carotene biosynthesis; beta-carotene biosynthesis; chlorobactene biosynthesis; flexixanthin biosynthesis; isorenieratene biosynthesis I (actinobacteria); lutein biosynthesis; myxol-2' fucoside biosynthesis; neurosporaxanthin biosynthesis; okenone biosynthesis

Stickforth, P.; Steiger, S.; Hess, W.R.; Sandmann, G. A novel type of lycopene epsilon-cyclase in the marine cyanobacterium Prochlorococcus marinus MED4 (2003), Arch. Microbiol., 179, 409-415.
Organisms: Prochlorococcus marinus, Prochlorococcus marinus MED4
Natural substrates and products: lycopene -> beta-carotene [Prochlorococcus marinus, Prochlorococcus marinus MED4]
Substrates and products: lycopene -> beta-carotene (bifunctional enzyme catalyzing the formation of epsilon- as well as of beta-ionone end groups) [Prochlorococcus marinus, Prochlorococcus marinus MED4]
Cloning: expression in Escherichia coli results in the simultaneous accumulation of alpha- beta-, delta-, and epsilon-carotene [Prochlorococcus marinus]
Names used: CrtL-e [Prochlorococcus marinus]

Cunningham, F.X. Jr.; Chamovitz, D.; Misawa, N.; Gantt, E.; Hirschberg, J. Cloning and functional expression in Escherichia coli of a cyanobacterial gene for lycopene cyclase, the enzyme that catalyzes the biosynthesis of beta-carotene (1993), FEBS Lett., 328, 130-138.
Organisms: Synechococcus sp., Synechococcus sp. PCC 7942
Cloning: expression in Escherichia coli [Synechococcus sp.]

Hornero-Mendez, D.; Britton, G. Involvement of NADPH in the cyclization reaction of carotenoid biosynthesis (2002), FEBS Lett., 515, 133-136.
Organisms: Pantoea ananatis
Substrates and products: lycopene -> beta-carotene (the hydrogen atom introduced at C(2) in the cyclization comes from water and not from NADPH. The mechanism involves the initiation of cyclization by H+ attack at C(2) of the folded acyclic end group of the precursor)
Activators (+): NAD(P)H (absolutely required for cyclization reaction. No hydrogen is transferred from NADPH, which is therefore not involved directly in the cyclization reaction, but must play an indirect role, e.g. as an allosteric activator)
pH optimum: 6.5 (assay at)
Temperature optimum: 30 °C (assay at)
Names used: CrtY

Rodrigo, M.J.; Marcos, J.F.; Zacarías, L. Biochemical and molecular analysis of carotenoid biosynthesis in flavedo of orange (Citrus sinensis L.) during fruit development and maturation (2004), J. Agric. Food Chem., 52, 6724-6731.
Organisms: Citrus sinensis, Citrus sinensis Osbeck
Protein: Q6QM27 [Citrus sinensis, Citrus sinensis Osbeck]
Source tissue: fruit (transcript is consistently present through the whole process of development and ripening but at relatively low levels as compared to other carotenogenic genes) [Citrus sinensis]
Names used: beta-LCY [Citrus sinensis]

Cunningham, F.X. Jr.; Sun, Z.; Chamovitz, D.; Hirschberg, J.; Gantt, E. Molecular structure and enzymatic function of lycopene cyclase from the cyanobacterium Synechococcus sp strain PCC7942 (1994), Plant Cell, 6, 1107-1121.
Organisms: Synechococcus elongatus, Synechococcus elongatus PCC 7942
Protein: crtL (Q55276) [Synechococcus elongatus, Synechococcus elongatus PCC 7942]
Natural substrates and products: lycopene -> beta-carotene (the crtL gene product converts the acyclic hydrocarbon lycopene into the bicyclic beat-carotene, an essential component of the photosynthetic apparatus in oxygen-evolving organisms and a source of vitamin A in human and animal nutrition) [Synechococcus elongatus, Synechococcus elongatus PCC 7942]
Substrates and products: lycopene -> beta-carotene [Synechococcus elongatus, Synechococcus elongatus PCC 7942]; the enzyme does not cyclize xi-carotene [Synechococcus elongatus, Synechococcus elongatus PCC 7942]; neurosporene -> beta-zeacarotene [Synechococcus elongatus, Synechococcus elongatus PCC 7942]
Inhibitors (-): 2-(4-methylphenoxy)triethylamine hydrochloride [Synechococcus elongatus]
Variants: mutation that confers resistance to 2-(4-methylphenoxy)triethylamine hydrochloride in Synechococcus sp PCC7942 is identified as a point mutation in the promoter region of crtL [Synechococcus elongatus]
Subunits: x * 46125, calculated from sequence [Synechococcus elongatus]
Molecular weight: 46125 Da (x * 46125, calculated from sequence) [Synechococcus elongatus]
pI: 6 (calculated from sequence) [Synechococcus elongatus]
Cloning: expression in Escherichia coli [Synechococcus elongatus]
Names used: LCY [Synechococcus elongatus]

Hugueney, P.; Badillo, A.; Chen, H.C.; Klein, A.; Hirschberg, J.; Camara, B.; Kuntz, M. Metabolism of cyclic carotenoids: a model for the alteration of this biosynthetic pathway in Capsicum annuum chromoplasts (1995), Plant J., 8, 417-424.
Organisms: Capsicum annuum, Capsicum annuum cv. Yolo Wonder
Protein: LCY1 (Q43415) [Capsicum annuum, Capsicum annuum cv. Yolo Wonder]
Substrates and products: lycopene -> beta-carotene [Capsicum annuum, Capsicum annuum cv. Yolo Wonder]
Inhibitors (-): 2-(4-chlorophenylthio)-triethylamine (0.4 mM, complete inhibition) [Capsicum annuum]; 2-(4-methyl-phenoxy)-triethylamine (0.1 mM, complete inhibition) [Capsicum annuum]
Localisation: chromoplast [Capsicum annuum]
Source tissue: fruit (lycopene cyclase transcript is detected at all stages of leaf and fruit development. There is no significant increase in lycopene cyclase transcript level during fruit ripening. The latter transcript level is approximately five to 10 times higher in young leaves than in senescing leaves and fruits) [Capsicum annuum]; leaf (lycopene cyclase transcript is detected at all stages of leaf and fruit development. There is no significant increase in lycopene cyclase transcript level during fruit ripening. The latter transcript level is approximately five to 10 times higher in young leaves than in senescing leaves and fruits) [Capsicum annuum]
Cloning: expression in Escherichia coli [Capsicum annuum]

Pecker, I.; Gabbay, R.; Cunningham, F.X. Jr.; Hirschberg, J. Cloning and characterization of the cDNA for lycopene beta-cyclase from tomato reveals decrease in its expression during fruit ripening (1996), Plant Mol. Biol., 30, 807-819.
Organisms: Solanum lycopersicum
Protein: LCY1 (Q43503)
Natural substrates and products: lycopene -> beta-carotene
Inhibitors (-): 2-(4-methylphenoxy)tri-ethylamine hydrochloride
Source tissue: flower; fruit; leaf
Variants: down (the level of CrtL mRNA decreases at this stage of fruit ripening. Hence, the accumulation of lycopene in tomato fruits is due to a down-regulation of the lycopene cyclase gene that occurs at the breaker stage of fruit development)
Cloning: expression in Escherichia coli
Names used: CrtL

Mialoundama, A.S.; Heintz, D.; Jadid, N.; Nkeng, P.; Rahier, A.; Deli, J.; Camara, B.; Bouvier, F. Characterization of plant carotenoid cyclases as members of the flavoprotein family functioning with no net redox change (2010), Plant Physiol., 153, 970-979.
Organisms: Capsicum annuum
Protein: CCS (Q42435)
Substrates and products: CCS is mainly dedicated to the synthesis of kappa-cyclic carotenoids (capsanthin and capsorubin) but also has lycopene beta-cyclase activity
Cofactors: FAD (the enzyme contains one noncovalently bound FAD that is essential for enzyme activity only in the presence of NADPH, which functions as the FAD reductant); NADPH (the enzyme contains one noncovalently bound FAD that is essential for enzyme activity only in the presence of NADPH, which functions as the FAD reductant)
Localisation: chromoplast
Variants: D127A (the mutation drastically reduces the lycopene cyclase activity of CCS up to 90%); D259A (the mutation drastically reduces the lycopene cyclase activity of CCS up to 90%); E128A (the mutation drastically reduces the lycopene cyclase activity of CCS up to 90%); E296A (the mutation reduces the lycopene cyclase activity of CCS); E332A (the mutation drastically reduces the lycopene cyclase activity of CCS up to 90%)
Subunits: monomer (1 * 66000, SDS-PAGE)
Molecular weight: 66000 Da (1 * 66000, SDS-PAGE)
Cloning: expressed in Escherichia coli TOPO10 cells
Purification: Q-Sepharose column chromatography, Affigel 501 gel filtration, Mono-P column chromatography, and Sephacryl gel filtration, and Superose 6 gel filtration
Names used: capsanthin-capsorubin synthase; CCS

Maresca, J.A.; Graham, J.E.; Wu, M.; Eisen, J.A. Bryant, D.A.: Identification of a fourth family of lycopene cyclases in photosynthetic bacteria (2007), Proc. Natl. Acad. Sci. USA, 104, 11784-11789.
Organisms: Synechococcus sp.
Protein: A5A545, A5A546
Substrates and products: lycopene -> beta-carotene; lycopene -> gamma-carotene
Function: malfunction (the cruA::aadA mutant does not produce carotenoids with cyclic end groups. The cruA mutant shows a severe growth defect. Wild-type Synechococcus sp. PCC 7002 produces large amounts of the dicyclic carotenoids beta-carotene and zeaxanthin as well as the monocyclic myxoxanthophyll but does not accumulate lycopene or gamma-carotene. The cruA mutant strain accumulates significant amounts of lycopene and gamma-carotene)
Cloning: expression in Escherichia coli
Names used: CruA; CruP

Araya-Garay, J.M.; Feijoo-Siota, L.; Veiga-Crespo, P.; Villa, T.G. cDNA cloning of a novel gene codifying for the enzyme lycopene beta-cyclase from Ficus carica and its expression in Escherichia coli (2011), Appl. Microbiol. Biotechnol., 92, 769-777.
Organisms: Ficus carica
Protein: Lyc-Beta (F1JUS7) (gene Lyc-beta)
Natural substrates and products: lycopene -> beta-carotene (beta-LCY acts sequentially on both ends of lycopene, originating beta-carotene as a final product and gamma-carotene as an intermediate)
Substrates and products: lycopene -> beta-carotene (beta-LCY acts sequentially on both ends of lycopene, originating beta-carotene as a final product and gamma-carotene as an intermediate. Lycopene is red, whereas beta-carotene is orange/yellow)
Subunits: x * 56000, recombinant enzyme, SDS-PAGE
Molecular weight: 56000 Da (x * 56000, recombinant enzyme, SDS-PAGE)
Cloning: gene Lyc-beta, DNA and amino acid sequence determination and analysis, sequence comparison and phylogenetic tree, expression in Escherichia coli strain BL21(DE3) leading to pigmentation of the transgenic bacteria, strongest at 28°C in the dark
Names used: beta-LCY

Hemmi, H.; Ikejiri, S.; Nakayama, T.; Nishino, T. Fusion-type lycopene beta-cyclase from a thermoacidophilic archaeon Sulfolobus solfataricus (2003), Biochem. Biophys. Res. Commun., 305, 586-591.
Organisms: Saccharolobus solfataricus, Saccharolobus solfataricus P2
Protein: SSO2904 (Q97UT9) [Saccharolobus solfataricus, Saccharolobus solfataricus P2]
Substrates and products: lycopene -> beta-carotene (recombinant expression of the gene in lycopene-producing Escherichia coli results in the accumulation of beta-carotene in the cells) [Saccharolobus solfataricus, Saccharolobus solfataricus P2]
Cloning: recombinant expression of the gene in lycopene-producing Escherichia coli results in the accumulation of b-carotene in the cells [Saccharolobus solfataricus]
Names used: SSO2904 (locus name) [Saccharolobus solfataricus]

Hao, H.; Ma, L.; Cong, H.; Li, Q.; Yu, X. Isolation and characterization of a muskmelon cDNA encoding lycopene beta-cyclase (2012), Gene, 503, 147-151.
Organisms: Cucumis melo
Protein: inbred M01-3 cultivar with white mesocarp and orange mesocarp cultivar Homoka, gene CmLcyb1
Source tissue: fruit (mRNA level of CmLcyb1 is very low in fruits before fruit-size fixation and increases dramatically in the size-fixed fruits of these two genotypes, mRNA levels of CmLcyb1 during fruit development of Homoka are all higher than those of M01-3); mesocarp; CmLcyb1 is expressed in all tissues and organs of muskmelon inbred M01-3 with white mesocarp and, Homoka, an orange mesocarp cultivar, real-time quantitative RT-PCR expression analysis. beta-Carotene accumulation is linked to the CmLcyb1 transcript level in muskmelon fruit
Cloning: gene CmLcyb1, DNA and amino acid sequence determination and analysis, sequence comparison and phylogenetic analysis, real time quantitative RT-PCR expression analysis
Names used: LCY-B

Guo, W.; Tang, H.; Zhang, L. Lycopene cyclase and phytoene synthase activities in the marine yeast Rhodosporidium diobovatum are encoded by a single gene crtYB (2014), J. Basic Microbiol., 54, 1053-1061.
Organisms: Rhodotorula diobovata, Rhodotorula diobovata ATCC 2527
Protein: DMC30DRAFT_224847 (T1SGQ2) (gene crtYB, encoding lycopene cyclase and phytoene synthase) [Rhodotorula diobovata, Rhodotorula diobovata ATCC 2527]
Natural substrates and products: a bifunctional enzyme with lycopene cyclase and phytoene synthase activities [Rhodotorula diobovata, Rhodotorula diobovata ATCC 2527]
Localisation: membrane (the N-terminus of the protein contains six transmembrane regions) [Rhodotorula diobovata]
Subunits: x * 65630, sequence calculation [Rhodotorula diobovata]; the N-terminus of the protein contains six transmembrane regions [Rhodotorula diobovata]
Molecular weight: 65630 Da (x * 65630, sequence calculation) [Rhodotorula diobovata]
pI: 6.73 (sequence calculation) [Rhodotorula diobovata]
Cloning: screening and cloning of gene crtYB, encoding lycopene cyclase and phytoene synthase, DNA and amino acid sequence determination and analysis, sequence comparisons [Rhodotorula diobovata]

Jeong, T.H.; Ji, K.; Kim, Y.T. Overexpression and characterization of lycopene cyclase (CrtY) from marine bacterium Paracoccus haeundaensis (2013), J. Microbiol. Biotechnol., 23, 144-148.
Organisms: Paracoccus haeundaensis
Protein: crtY (Q24K62) (gene crtY)
Natural substrates and products: lycopene -> beta-carotene
Substrates and products: lycopene -> beta-carotene (lycopene cyclase converts lycopene to beta-carotene by catalyzing the formation of two beta-rings at each end of the linear carotene structure. Two-step reaction in which both sides of of the lycopene molecule are cyclized into beta-carotene rings via the monocyclic gamma-carotene as an intermediate); substrate specificity, recombinant enzyme, overview
Cofactors: NADPH (required, Km value is 2 mM)
KM: 0.035 mM for lycopene (pH 6.5, 30°C, recombinant enzyme)
Specific activity: recombinant enzyme expression yielding 103 ng beta-carotene/ml supernatant/h; 0.356 µmol/min/mg (purified recombinant enzyme, pH 6.5, 30°C)
Subunits: x * 43000, recombinant enzyme, SDS-PAGE
Molecular weight: 43000 Da (x * 43000, recombinant enzyme, SDS-PAGE)
pH optimum: 6.5 (recombinant enzyme)
Temperature optimum: 30 °C (recombinant enzyme)
Cloning: gene crtY, DNA and amino acid sequence determination and analysis, expression of C-terminally His-tagged enzyme in Escherichia coli strain BL21(DE3) codon plus, 25°C is the optimum growth temperature for obtaining soluble lycopene cyclase in an active form
Purification: recombinant His-tagged enzyme from Escherichia coli strain BL21(DE3) by metal affinity chromatography to homogeneity
Names used: CrtY; lycopene cyclase

Giorio, G.; Yildirim, A.; Stigliani, A.L.; DAmbrosio, C. Elevation of lutein content in tomato: a biochemical tug-of-war between lycopene cyclases (2013), Metab. Eng., 20, 167-176.
Organisms: Solanum lycopersicum
Protein: cv. Red Setter, gene Lcy-b
Natural substrates and products: lycopene -> gamma-carotene
Function: metabolism (the enzyme is downregulated before fruit ripening through a tightly regulated physiological mechanism)
Expression: down-regulated (the enzyme is downregulated before fruit ripening through a tightly regulated physiological mechanism)
Source tissue: fruit
Variants: for production of lutein in tomato fruits, it is required to overcome the enzyme downregulation before fruit ripening exhibited through a tightly regulated physiological mechanism in tomato fruits by overexpression of lycopene epsilon- and beta-cyclases in leaves and ripe fruits, carotene profile and contents, overview
Cloning: gene Lcy-b, expression in tomato fruite under control of the 35S CaMV promoter in cotyledons via Agrobacterium tumefaciens-mediated transformation, the transgenic plants show increased lutein levels, quantitative real-time quantitative PCR expression analysis
Names used: LCY-B; lycopene beta cyclase

Gao, M.; Qu, H.; Gao, L.; Chen, L.; Sebastian, R.S.; Zhao, L. Dissecting the mechanism of Solanum lycopersicum and Solanum chilense flower colour formation (2014), Plant Biol., 17, 1-8.
Organisms: Solanum chilense, Solanum chilense LA2405, Solanum lycopersicum, Solanum lycopersicum P86
Function: beta-carotene is the most abundant carotenoid in the anthers of the species reaching 93% of the total carotenoids in LA2405 [Solanum chilense]; beta-carotene is the most abundant carotenoid in the anthers of the species reaching 95% of the total carotenoids in P86 [Solanum lycopersicum]
Localisation: chloroplast [Solanum lycopersicum, Solanum chilense]; chromoplast [Solanum lycopersicum, Solanum chilense]
Source tissue: anther [Solanum lycopersicum, Solanum chilense]; flower [Solanum lycopersicum, Solanum chilense]; real-time quantitative RT-PCR expression analysis [Solanum lycopersicum, Solanum chilense]; petal [Solanum lycopersicum, Solanum chilense]
Cloning: gene lcy-B, real-time quantitative RT-PCR expression analysis [Solanum lycopersicum, Solanum chilense]
Names used: LCY-B [Solanum lycopersicum, Solanum chilense]

Takemura, M.; Maoka, T.; Misawa, N. Carotenoid analysis of a liverwort Marchantia polymorpha and functional identification of its lycopene beta- and epsilon-cyclase genes (2014), Plant Cell Physiol., 55, 194-200.
Organisms: Marchantia polymorpha
Protein: LCYb (W0S9F1) (single copy gene MpLcy-b)
Natural substrates and products: delta-carotene -> alpha-carotene; gamma-carotene -> beta-carotene; lycopene -> gamma-carotene
Substrates and products: lycopene -> gamma-carotene (lycopene beta-cyclase forms two beta-rings from lycopene)
Function: evolution (MpLCYb belongs to the LCYb1 (chloroplast-specific) family rather than to the LCYb2 (chromoplast-specific) family, hylogenetic tree); metabolism (the enzyme is involved in the pathway of carotenoid biosynthesis, overview)
Localisation: chloroplast
Source tissue: thallus (expression levels are similar in males and females)
Cloning: gene MpLCYb, DNA and amino acid sequence determination and analysis
Names used: LCYb

Guo, F.; Zhou, W.; Zhang, J.; Xu, Q.; Deng, X. Effect of the citrus lycopene beta-cyclase transgene on carotenoid metabolism in transgenic tomato fruits (2012), PLoS ONE, 7, e32221.
Organisms: Citrus sp.
Protein: gene Lycb-1
Natural substrates and products: lycopene -> beta-carotene
Function: metabolism (key enzyme for the synthesis of beta-carotene); physiological function (regulatory effect of Lycb-1 gene on plant carotenoid metabolism and fruit transcriptome, overview)
Cloning: gene Lycb-1, constitutive heterologous expression in Solanum lycopersicum fruits. In the transgenic line, the downstream alpha-branch metabolic fluxes are repressed during the three developmental stages while alpha-carotene content increases in the ripe stage, the beta-carotene level of transformant increases 4.1fold, and the total carotenoid content increases by 30% in the fruits. The constitutive expression of Lycb-1 affects a number of pathways including the synthesis of fatty acids, flavonoids and phenylpropanoids, the degradation of limonene and pinene, starch and sucrose metabolism and photosynthesis. Carotenoids contents in transgenic fruits at different stages of ripening, overview
Application: nutrition (as tomato fruits are rich in beta-carotene precursors, there is a substantial interest in engineering carotenoid synthesis in tomato with a view to enhancing its beta-carotene content, through recombinant expression of the gene encoding lypoene beta-cyclase, for improving the human diet)
Names used: LYCB

Moreno, J.C.; Pizarro, L.; Fuentes, P.; Handford, M.; Cifuentes, V.; Stange, C. Levels of lycopene beta-cyclase 1 modulate carotenoid gene expression and accumulation in Daucus carota (2013), PLoS ONE, 8, e58144.
Organisms: Daucus carota
Protein: LCYB (Q2VEX7) (subsp. sativus, cv. Nantaise, gene DcLcyb1)
Natural substrates and products: delta-carotene -> alpha-carotene; gamma-carotene -> beta-carotene; lycopene -> gamma-carotene
Function: malfunction (transgenic plants with higher or reduced levels of DcLcyb1 have incremented or reduced levels of chlorophyll, total carotenoids and beta-carotene in leaves and in the storage roots, respectively. In addition, changes in the expression of DcLcyb1 are accompanied by a modulation in the expression of key endogenous carotenogenic genes); DcLCYB1 has conserved motifs related to lycopene beta-cyclases such as a cyclase motif I and II, a LCY specific motif, a conserved region beta-LCY, a di-nucleotide binding site, a charged region and the beta-LCY motif, beta-LCY CAD region, domains described as essential for lycopene beta-cyclase activity; physiological function (lycopene beta-cyclase is a key enzyme involved directly in the synthesis of alpha-carotene and beta-carotene through the cyclization of lycopene. The enzyme does not possess an organ specific function and modulates carotenoid gene expression and accumulation in carrot leaves and storage roots. DcLcyb1 participates in the regulation of endogenous DcPsy1, DcPsy2 and DcLcyb2 carotenogenic genes)
Localisation: chloroplast (subcellular localization study, overview)
Source tissue: leaf; the expression level is higher in the aerial organs throughout Daucus carota development, quantitative RT-PCR expression analysis; root (storage root)
Variants: posttranscriptional gene silencing of gene DcLcyb1 in carrot affects carotenoid levels and endogenous carotenoid gene expression, overview
Cloning: gene DcLcyb1, quantitative RT-PCR expression analysis, overexpression and heterologous complementation in enzyme-deficient Escherichia coli, transgenic expression of GFP-tagged enzyme in Nicotiana tabacum plants under control of ad35SCaMV promoter
Names used: DcLCYB1; LCYb; lycopene beta-cyclase 1

Zhou, P.; Xie, W.; Li, A.; Wang, F.; Yao, Z.; Bian, Q.; Zhu, Y.; Yu, H.; Ye, L. Alleviation of metabolic bottleneck by combinatorial engineering enhanced astaxanthin synthesis in Saccharomyces cerevisiae (2017), Enzyme Microb. Technol., 100, 28-36 .
Organisms: Phaffia rhodozyma, Phaffia rhodozyma CGMCC As2.1557
Protein: crtYB (Q7Z859) [Phaffia rhodozyma, Phaffia rhodozyma CGMCC As2.1557]
Natural substrates and products: carotenoid psi-end group -> carotenoid beta-end group [Phaffia rhodozyma, Phaffia rhodozyma CGMCC As2.1557]
Function: metabolism (the enzyme is involved in the astaxanthin biosynthesis pathway) [Phaffia rhodozyma]
Cloning: astaxanthin yield in Saccharomyces cerevisiae is enhanced by combinational metabolic engineering and protein engineering targeting at the insufficient precursor supply and the weak downstream pathway capacity. Through introducing the positive GGPP synthase mutant CrtE03M together with overexpression of tHMG1, CrtI and CrtYB (from the cDNA of Xanthophyllomyces dendrorhous), the supply of the precursor beta-carotene is increased. Efficient conversion of beta-carotene to astaxanthin is achieved through increasing beta-carotene ketolase activity via directed evolution [Phaffia rhodozyma]
Names used: crtYB [Phaffia rhodozyma]; phytoene synthase/lycopene cyclase [Phaffia rhodozyma]

Wu, M.; Lewis, J.; Moore, R.C. A wild origin of the loss-of-function lycopene beta cyclase (CYC-b) allele in cultivated, red-fleshed papaya (Carica papaya) (2017), Am. J. Bot., 104, 116-126 .
Organisms: Carica papaya
Natural substrates and products: lycopene -> beta-carotene
Localisation: chromoplast
Source tissue: fruit
Names used: CYC-B; lycopene beta cyclase

Ukibe, K.; Hashida, K.; Yoshida, N.; Takagi, H. Metabolic engineering of Saccharomyces cerevisiae for astaxanthin production and oxidative stress tolerance (2009), Appl. Environ. Microbiol., 75, 7205-7211 .
Organisms: Phaffia rhodozyma, Phaffia rhodozyma ATCC 24202
Protein: crtYB (Q7Z859) [Phaffia rhodozyma, Phaffia rhodozyma ATCC 24202]
Cloning: overexpression in Saccharomyces cerevisiae. Yeast cells expressing CrtI, CrtYB, and CrtS from Xanthophyllomyces dendrorhous accumulate beta-carotene but not astaxanthin [Phaffia rhodozyma]
Names used: crtYB [Phaffia rhodozyma]; phytoene synthase/lycopene cyclase [Phaffia rhodozyma]

Bang, H.; Yi, G.; Kim, S.; Leskovar, D.; Patil, B. Watermelon lycopene beta-cyclase promoter characterization leads to the development of a PCR marker for allelic selection (2014), Euphytica, 200, 363-378 .
Organisms: Citrullus lanatus
Protein: watermelon, varieties Zaohua, 307Chaofeng, and 96B41
Natural substrates and products: lycopene -> beta-carotene
Localisation: chromoplast
Source tissue: fruit
Names used: LCYb

Shi, Y.; Guo, J.; Zhang, W.; Jin, L.; Liu, P.; Chen, X.; Li, F.; Wei, P.; Li, Z.; Li, W.; Wei, C.; Zheng, Q.; Chen, Q.; Zhang, J.; Lin, F.; Qu, L.; Snyder, J.H.; Wang, R. Cloning of the lycopene beta-cyclase gene in Nicotiana tabacum and its overexpression confers salt and drought tolerance (2015), Int. J. Mol. Sci., 16, 30438-30457 .
Organisms: Nicotiana tabacum
Natural substrates and products: delta-carotene -> alpha-carotene; lycopene -> gamma-carotene + beta-carotene
Function: malfunction (the suppression of enzyme expression leads to lower expression levels of genes in the carotenoid biosynthesis pathway and to reduced accumulation of carotenoids, chlorophyll, and abscisic acid); metabolism (the cyclization enzyme is involved in carotenoid accumulation); physiological function (the enzyme confers salt and drought stress tolerance in Nicotiana tabacum)
Expression: up-regulated (enzyme expression is induced by salt (300 mM NaCl), drought, and exogenous abscisic acid treatments)
Source tissue: leaf
Names used: beta-LCY1

Moreno, J.C.; Cerda, A.; Simpson, K.; Lopez-Diaz, I.; Carrera, E.; Handford, M.; Stange, C. Increased Nicotiana tabacum fitness through positive regulation of carotenoid, gibberellin and chlorophyll pathways promoted by Daucus carota lycopene beta-cyclase (Dclcyb1) expression (2016), J. Exp. Bot., 67, 2325-2338 .
Organisms: Daucus carota
Protein: LCYB (Q2VEX7)
Natural substrates and products: lycopene -> beta-carotene
Function: physiological function (the enzyme expression produces an increment in carotenoid and chlorophyll levels through the up-regulation of endogenous genes. Tobacco plants with higher recombinant enzyme expression levels show an increase in biomass and fitness)
Cloning: expressed in Nicotiana tabacum cultivar Xanthi NN
Names used: LCYb; LCYb1

Namitha, K.; Negi, P. Transformation of tomato cv. Arka Ahuti (Solanum lycopersicum L.) with phytoene desaturase (CrtI) and lycopene beta-cyclase (CrtY) genes increases carotenoid content and antioxidant potential (2018), J. Plant Biochem. Biotechnol., 27, 68-77 .
Organisms: Pantoea agglomerans
Natural substrates and products: lycopene -> beta-carotene
Cloning: expressed in fruits of Solanum lycopersicum cultivar Arka Ahuti
Names used: CrtY

Cao, T.J.; Huang, X.Q.; Qu, Y.Y.; Zhuang, Z.; Deng, Y.Y.; Lu, S. Cloning and functional characterization of a lycopene beta-cyclase from macrophytic red alga Bangia fuscopurpurea (2017), Mar. Drugs, 15, pii: E116 .
Organisms: Bangia fuscopurpurea
Protein: A0A1X9RR88
Natural substrates and products: delta-carotene -> alpha-carotene; gamma-carotene -> beta-carotene; lycopene -> gamma-carotene + beta-carotene; the enzyme does not have epsilon-cyclization activity
Localisation: chloroplast
Cloning: expressed in Arabidopsis thaliana protoplasts
Names used: LCYb

Kim, S.H.; Jeong, J.C.; Park, S.; Bae, J.Y.; Ahn, M.J.; Lee, H.S.; Kwak, S.S. Down-regulation of sweetpotato lycopene beta-cyclase gene enhances tolerance to abiotic stress in transgenic calli (2014), Mol. Biol. Rep., 41, 8137-8148 .
Organisms: Ipomoea batatas
Protein: LCY-b (H6TBL2) (cultivar Yulmi)
Natural substrates and products: delta-carotene -> alpha-carotene; gamma-carotene -> beta-carotene; lycopene -> gamma-carotene
Function: malfunction (down-regulation of sweetpotato lycopene beta-cyclase gene enhances tolerance to abiotic stress in transgenic calli)
Expression: up-regulated (enzyme expression is enhanced by salt-stress and osmotic-stress conditions using with PEG 6000)
Source tissue: leaf
Names used: LCY-beta

Jin, C.; Ji, J.; Zhao, Q.; Ma, R.; Guan, C.; Wang, G. Characterization of lycopene beta-cyclase gene from Lycium chinense conferring salt tolerance by increasing carotenoids synthesis and oxidative stress resistance in tobacco (2015), Mol. Breed., 35, 228 .
Organisms: Lycium chinense
Protein: A0A0U2DBC9
Natural substrates and products: lycopene -> beta-carotene
Function: physiological function (the salt tolerance of the enzyme is ascribed to the enhanced carotenoid content for its reactive oxygen species scavenging ability, photoprotection and membrane stabilization)
Expression: up-regulated (after 12 h salt stress (150 mM NaCl) application, the transcriptional level of the enzyme is increased by 5fold compared to the control group)
Source tissue: leaf (highest expression); root; stem
Subunits: monomer (1 * 56600, calculated from amino acid sequence)
Molecular weight: 56600 Da (calculated from amino acid sequence)
pI: 7.5 (calculated from amino acid sequence)
Cloning: expressed in Nicotiana tabacum
Names used: LYCB

Sugiyama, K.; Ebisawa, M.; Yamada, M.; Nagashima, Y.; Suzuki, H.; Maoka, T.; Takaichi, S. Functional lycopene cyclase (CruA) in cyanobacterium, Arthrospira platensis NIES-39, and its role in carotenoid synthesis (2017), Plant Cell Physiol., 58, 831-838 .
Organisms: Arthrospira platensis, Arthrospira platensis NIES-39
Natural substrates and products: lycopene -> beta-carotene [Arthrospira platensis, Arthrospira platensis NIES-39]
Substrates and products: no activity with neurosporene [Arthrospira platensis, Arthrospira platensis NIES-39]
Cloning: expressed in Escherichia coli [Arthrospira platensis]
Names used: CruA [Arthrospira platensis]; lycopene cyclase [Arthrospira platensis]

Blatt, A.; Bauch, M.E.; Poerschke, Y.; Lohr, M. A lycopene beta-cyclase/lycopene epsilon-cyclase/light-harvesting complex-fusion protein from the green alga Ostreococcus lucimarinus can be modified to produce alpha-carotene and beta-carotene at different ratios (2015), Plant J., 82, 582-595 .
Organisms: Ostreococcus sp. 'lucimarinus'
Natural substrates and products: delta-carotene -> alpha-carotene; gamma-carotene -> beta-carotene; lycopene -> gamma-carotene
Cloning: a lycopene beta-cyclase/lycopene epsilon-cyclase/light-harvesting complex-fusion protein is expressed in Escherichia coli BL21(DE3) cells
Names used: LCYb

Kang, C.; Zhai, H.; Xue, L.; Zhao, N.; He, S.; Liu, Q. A lycopene beta-cyclase gene, IbLCYB2, enhances carotenoid contents and abiotic stress tolerance in transgenic sweetpotato (2018), Plant Sci., 272, 243-254 .
Organisms: Ipomoea batatas
Protein: line HVB-3
Natural substrates and products: lycopene -> alpha-carotene + beta-carotene
Function: physiological function (the lycopene beta-cyclase gene LCYB2 enhances carotenoid contents and abiotic stress tolerance through positive regulation of carotenoid and abscisic acid biosynthesis pathways in transgenic sweetpotato)
Localisation: chloroplast
Source tissue: leaf; stem; storage root
Subunits: x * 56460, calculated from amino acid sequence
pI: 8 (calculated from amino acid sequence)
Cloning: expressed in Ipomoea batatas sweetpotato cultivar. Shangshu 19
Names used: LCYB2